Organism: Homo sapiens
Source: UniProt family, family

Members (12):
MLKL, PEAK1, PEAK3, PKDCC, PRAG1, PXK, RNASEL, SCYL1, SCYL2, SCYL3, TBCK, TEX14

Category: Protein kinase